A drug

[Properties]
- Formula: C23H33N5O5S
- Exact mass: 491.2202
- Mol weight: 491.6036

[Efficacy]
- Antidiabetic

[Class]
- Antidiabetic agent
- DG01790  Sulfonamide hypoglycemic
- DG01734  Sulfonamide type sulfonylurea receptor agonist
- DG02044  Hypoglycemics
- DG01790  Sulfonamide hypoglycemic
- DG01734  Sulfonamide type sulfonylurea receptor agonist

The drug described above: Gliamilide (USAN/INN)
KEGG drug D04322

[Comment]
- Sulfonamide derivative

[Cross-references]
- CAS: 51876-98-3
- PubChem: 47206249
- LigandBox: D04322
- NIKKAJI: J244.404F
